Curated chemical-gene interactions, Comparative Toxicogenomics Database
Organism: Homo sapiens

The compound results in increased expression of mRNA:
- PDK4 (PMID 27217333)

The compound results in increased expression of protein:
- PDK4 (PMID 27217333)

Effects on cell and tissue processes:
- the compound results in decreased histone H3-K9 trimethylation, in Hepatocytes, Cell Line, Tumor (PMID 27217333)

Compound: chaetocin (MeSH C002511)
